Reaction: 1D-myo-inositol 1,4,5-trisphosphate (MNXM1103971) + Diacylglycerol (homo sapiens, C16:0, C18:2) (MNXM145895) = Phosphatidylinositol 4,5-bisphosphate (homo sapiens, C16:0, C18:2) (MNXM146603) + H2O (WATER)
Not balanced or not checked.
Compounds:
- 1D-myo-inositol 1,4,5-trisphosphate (MNXM1103971; chebi:203600), C6H9O15P3, charge -6, SMILES O=P([O-])([O-])O[C@@H]1[C@H](O)[C@H](O)[C@@H](OP(=O)([O-])[O-])[C@H](OP(=O)([O-])[O-])[C@H]1O
- Diacylglycerol (homo sapiens, C16:0, C18:2) (MNXM145895; biggM:dag_hs_16_0_18_2)
- Phosphatidylinositol 4,5-bisphosphate (homo sapiens, C16:0, C18:2) (MNXM146603; biggM:pail45p_hs_16_0_18_2)
- H2O (WATER; mnx:WATER), H2O, charge 0, SMILES [H]O[H]

The same reaction in each source database:
- BiGG: H+ + 1D myo Inositol 1 4 5 trisphosphate C6H9O15P3 + Diacylglycerol (homo sapiens, C16:0, C18:2) = H2O H2O + Phosphatidylinositol 4,5-bisphosphate (homo sapiens, C16:0, C18:2)

Names: Phosphatidylinositol 4,5-bisphosphate phospholipase C (C16:0, C18:2)

Source identifiers: BiGG PI45PLC_16_0_18_2
MetaNetX MNXR102731
